ALYREF: innate immunity interactions
Curated in InnateDB. Organism: Homo sapiens.

- ALYREF interacts with ELAVL1 (physical association; ALYREF rna). anti bait coimmunoprecipitation, epithelial cell, cervical cancer cell line, PMID 19322201
- RNF2 interacts with ALYREF (physical association). anti bait coimmunoprecipitation, epithelial cell, prostate gland, PMID 24457600; affinity chromatography technology, PMID 24457600
- SUZ12 interacts with ALYREF (physical association). anti bait coimmunoprecipitation, epithelial cell, prostate gland, PMID 24457600; affinity chromatography technology, PMID 24457600
- Ubiquitination reaction involving ALYREF and UBB (ubiquitination reaction). deubiquitinase assay, T cell, T-lymphocyte cell line, PMID 24816145